Candidate Homo sapiens genes, from OCR of the figure and alias matching: TP53, TP63, TP73, NXF3, CDK5RAP3, SEMA6A, RAP1A, RABGEF1, TERF2IP, RAP1B

Caption: A schematic model for the potential roles of the NXF3 in gastric cancer. On one hand, the high expression of NXF3 regulates the transport of piRNAs, thereby affecting cell senescence, the p53 signaling pathway, and the Rap1 signaling pathway; on the other hand, NXF3 binds to CDK5RAP3 RNA, promoting its nuclear translocation to influence cell cycle progression
Paper: Nuclear translocation of CDK5RAP3 regulated by NXF3 promotes the progression of gastric cancer. Cheng Zhang, et al. Cell Mol Life Sci. 2025 Dec;82(1). PMC11876495, F9
Pathway figure: Schematic model for the potential roles of the NXF3 in gastric cancer
